MNXR110467: R06701

Reaction: tetracenomycin B3 = tetracenomycin D3
Not balanced or not checked.
Compounds:
- tetracenomycin B3 (MNXM3364; chebi:32200), C21H14O8, charge 0, SMILES COC1=CC2=C(C(=O)C3=C(O)C4=C(C)C(C(=O)O)=C(O)C=C4C=C3C2=O)C(O)=C1
- tetracenomycin D3 (MNXM4113; chebi:77990), C20H10O8, charge -2, SMILES CC1=C2C(=CC(O)=C1C(=O)[O-])C=C1C(=O)C3=C(C(=O)C1=C2O)C(O)=CC([O-])=C3

The same reaction in each source database:
- KEGG R06701: Tetracenomycin D3 <=> Tetracenomycin B3
- ModelSEED rxn04533 (R06701): Tetracenomycin D3 = Tetracenomycin B3
